A compound

Properties:
* Formula: C20H30O7
* Exact mass: 382.1992
* Mol weight: 382.448

The compound described above: Cinncassiol A
KEGG compound C17645

Cross-references:
* PubChem: 96023989
* ChEBI: 81241
* NIKKAJI: J18.685F
